conserved hypothetical protein (PA2346)

Organism: Pseudomonas aeruginosa PAO1
Location: Cytoplasmic
General function: oxidation-reduction process, metabolic process
Specific function: oxidoreductase activity, acting on the CH-CH group of donors, flavin adenine dinucleotide binding, acyl-CoA dehydrogenase activity